Caption: (a) Synthetic pathway for gemcitabine–poly(squalenyl methacrylate) (Gem-PSqMA) prodrug by reversible addition–fragmentation chain transfer (RAFT) polymerization. (b) DLS data giving the average diameter in intensity. (c) Cryo-TEM of Gem-PSqMA10 nanoparticles. The RAFT moiety was omitted on the schematic representation of the nanoparticle for clarity. Adapted with permissions from ref ().
Paper: Drug-Initiated Synthesis of Polymer Prodrugs: Combining Simplicity and Efficacy in Drug Delivery. Julien Nicolas. Chem Mater. 2016 Mar 22;28(6):1591-1606. PMC4810754, F11
Pathway figure: Synthetic pathway for gemcitabine–poly(squalenyl methacrylate) (Gem-PSqMA) prodrug by reversible addition–fragmentation chain transfer (RAFT) polymerization
